SynGO synapse annotation of TRIO
Organism: Homo sapiens
Type: Gene Ontology causal activity model
Rationale: From Results section: "Similar to PSD-95, the CAZ proteins Piccolo, Bassoon, and ELKS2 were enriched in the synaptic junctional preparations (Fig 1C). Intriguingly, the FL, 9L, and 9S isoforms of Trio were also highly enriched in these preparations (Fig 1C). These results suggest that, while most Trio isoforms were down regulated during brain development (Fig 1B), the high molecular weight Trio isoforms (FL, 9S, 9L) that continue to be expressed in the adult brain were highly enriched in synaptic junctions (Fig 1C)." "Qualitatively, most Trio puncta were observed to co-localize with Piccolo and PSD-95 positive puncta (arrows in Fig 2B). In a quantitative assessment, we found that ~75% of PSD-95-positive Piccolo puncta were Trio positive, while less than 50% of PSD-95-negative Piccolo puncta were Trio positive (Fig 2D, left panel)." (...) "Similar results were obtained when the experiment was performed with antibodies to Synaptophysin and PSD-95 (Fig 2C and 2D), supporting the concept that a significant fraction of the longer Trio isoforms are localized at synapses in mature neurons." "In this analysis, GFP-Trio-FL exhibited a punctate pattern in the cell soma and dendrites, yet appeared excluded from the nucleus (Fig 3A). At higher magnification, GFP-Trio-FL clearly localized to dendritic shafts and spines (arrowhead in panel B)(Fig 3A and 3B). It was also present in axons (Fig 3A and 3C)" (...) "In the distal axon, GFP-Trio-FL was found in distinct puncta that frequently co-localized with Piccolo adjacent to the MAP2-labeled dendrites of untransfected neurons (arrows in Fig 3C). This analysis demonstrated that Trio, when expressed exogenously in mature cultured neurons, not only localized within dendritic spines, but also localized within presynaptic terminals" "When expressed alone, Myc-Trio-FL was distributed throughout the cell body, decorating the cell periphery in a striated pattern (Fig 4A, second row). Quite strikingly, when the two proteins were co-expressed, GFP-Bassoon retained its punctual distribution, and Myc-Trio-FL was recruited to these puncta, strongly colocalizing with GFP-Bassoon (Fig 4A, third row)." "Here, anti-Myc antibodies were used to IP Myc-Trio and the presence of GFP-Bassoon assessed by probing Western blots with antibodies against GFP (Fig 5B). In this assay, GFP-Bassoon was co-immunoprecipitated with Myc-Trio-FL (Fig 5B)." "To assess the ability of recombinant segments of Trio to become stably associated with the CAZ, transfected neurons were fixed in methanol, a condition that retains cytoskeletal proteins (including Piccolo and Bassoon [43]), but extracts soluble cytoplasmic proteins. Importantly, while GFP-Trio-FL was retained within presynaptic boutons following methanol fixation,..." 18/3/2018 Pim Fig.6:. Experimental description: From M&M section: "The human Trio cDNA (accession number AF091395) in EGFP-C1 vector (Clontech) was provided by Dr. Anne Debant" Rat should alse be considered for this report, since IF and WB assays were performed on rat hippocampal primary neurons cultures and rat forebrain synaptosomes and PSDs, respectively. From M&M section: - Cultures: "Hippocampal cultures were prepared using a modified Banker culture protocol [49]. Briefly, time pregnant Sprague Dawley rats (Charles River) were euthanized with carbon dioxide and decapitated and embryos (E18) harvested." - Subcellular fractionation: "Postsynaptic densities (PSD) from adult rat forebrains were generated using a standard protocol"
Gene products: TRIO

Annotated activities:
1. activity of TRIO [PMID 27907191]
   occurs in: presynaptic active zone (part of hippocampal formation) [PMID 27907191]